Organism: Staphylococcus epidermidis (strain ATCC 35984 / DSM 28319 / BCRC 17069 / CCUG 31568 / BM 3577 / RP62A)

Sub-pathway: (S)-malate from fumarate
Step 1 of 1: Fumarate hydratase class II, gene fumC (SERP1387), UniProt Q5HN85, EC 4.2.1.2
  (S)-malate = fumarate + H2O [RHEA:12460]
  Location: Cytoplasm
  Evidence for the pathway: by sequence model

Sub-pathway: oxaloacetate from (S)-malate (quinone route)
Step 1 of 1: Probable malate:quinone oxidoreductase 1, gene mqo1 (SERP1955), UniProt Q5HLN0, EC 1.1.5.4
  (S)-malate + a quinone = a quinol + oxaloacetate [RHEA:46012]
  Cofactors: FAD
  Evidence for the pathway: by sequence model
Step 1 of 1: Probable malate:quinone oxidoreductase 2, gene mqo2 (SERP2312), UniProt Q5HKN2, EC 1.1.5.4
  (S)-malate + a quinone = a quinol + oxaloacetate [RHEA:46012]
  Cofactors: FAD
  Evidence for the pathway: by sequence model
Step 1 of 1: Probable malate:quinone oxidoreductase 3, gene mqo3 (SERP2412), UniProt Q5HKD6, EC 1.1.5.4
  (S)-malate + a quinone = a quinol + oxaloacetate [RHEA:46012]
  Cofactors: FAD
  Evidence for the pathway: by sequence model
Step 1 of 1: Probable malate:quinone oxidoreductase 4, gene mqo4 (SERP2168), UniProt Q5HL19, EC 1.1.5.4
  (S)-malate + a quinone = a quinol + oxaloacetate [RHEA:46012]
  Cofactors: FAD
  Evidence for the pathway: by sequence model

Sub-pathway: isocitrate from oxaloacetate
Step 2 of 2: Aconitate hydratase A, gene acnA (SERP0921), UniProt Q5HPJ0, EC 4.2.1.3, 4.2.1.99
  citrate = D-threo-isocitrate [RHEA:10336]
  (2S,3R)-3-hydroxybutane-1,2,3-tricarboxylate = 2-methyl-cis-aconitate + H2O [RHEA:17941]
  Cofactors: [4Fe-4S] cluster
  Evidence for the pathway: by similarity

Sub-pathway: succinate from succinyl-CoA (ligase route)
Step 1 of 1: Succinate--CoA ligase [ADP-forming] subunit beta, gene sucC (SERP0813), UniProt Q5HPU5, EC 6.2.1.5
  succinyl-CoA + ADP + phosphate => succinate + ATP + CoA [RHEA:17661]
  succinyl-CoA + GDP + phosphate => GTP + succinate + CoA [RHEA:22120]
  Cofactors: Mg(2+)
  Function: Succinyl-CoA synthetase functions in the citric acid cycle (TCA), coupling the hydrolysis of succinyl-CoA to the synthesis of either ATP or GTP and thus represents the only step of substrate-level phosphorylation in the TCA. The beta subunit provides nucleotide specificity of the enzyme and binds the substrate succinate, while the binding sites for coenzyme A and phosphate are found in the alpha subunit.
  Evidence for the pathway: by sequence model
Step 1 of 1: Succinate--CoA ligase [ADP-forming] subunit alpha, gene sucD (SERP0814), UniProt Q5HPU4, EC 6.2.1.5
  succinyl-CoA + ADP + phosphate => succinate + ATP + CoA [RHEA:17661]
  succinyl-CoA + GDP + phosphate => GTP + succinate + CoA [RHEA:22120]
  Function: Succinyl-CoA synthetase functions in the citric acid cycle (TCA), coupling the hydrolysis of succinyl-CoA to the synthesis of either ATP or GTP and thus represents the only step of substrate-level phosphorylation in the TCA. The alpha subunit of the enzyme binds the substrates coenzyme A and phosphate, while succinate binding and nucleotide specificity is provided by the beta subunit.
  Evidence for the pathway: by sequence model

Pathway: tricarboxylic acid cycle (carbohydrate metabolism) in Staphylococcus epidermidis (strain ATCC 35984 / DSM 28319 / BCRC 17069 / CCUG 31568 / BM 3577 / RP62A).
